Type: complex
Organism: Homo sapiens

Targets:
- [this complex] up-regulates Cell_adhesion (phenotype) (indirect). PMID 25388208
- [this complex] up-regulates the activity of PTK2 (indirect). PMID 15688067
- [this complex] up-regulates PTK2 (indirect). PMID 15721307

Regulator: A8/b1 integrin
Identifier: SIGNOR-C165
Members: ITGB1, ITGA8